One subsystem of OptFlux repository model iMF721, a genome-scale metabolic model of an organism that the file does not name: 1 reaction and 3 genes.
The model file names no subsystems; reactions are grouped by the subsystem or pathway that their identifiers have in BiGG, VMH, KEGG or MetaCyc, so a group may be only a fragment of its pathway.

1. stearoyl-glycerol-3-phosphate O-acyltransferase, EC 2.3.1.15
   Glycerol-3-phosphate + strcoa -> CoA + 1-octadecanoyl-sn-glycerol 3-phosphate  (cytosol)
   Genes: (PSHAa1810 and PSHAa2303) or (PSHAa0142)

Subsystem: superpathway of phospholipid biosynthesis I (bacteria)